Reaction: Hyaluronic acid <=> n Hyaluronan-derived disaccharide
KEGG reaction R06242

[Equation]
Hyaluronic acid <=> n Hyaluronan-derived disaccharide

[Enzymes]
- 4.2.99.2 Transferred to (EC 4.2.2.1)

[Comment]
- Same as: R02465

[Cross-references]
- RHEA: 50243
